MSCs ameliorate CIRI by modulating mitochondrial remodeling and immune responses
A new perspective on mesenchymal stem cells and their derivatives in alleviating cerebral ischemia-reperfusion injury dynamically regulating mitochondrial function to remodel the immune network. Lizheng Huang, et al. Cell Death Dis. 2026 Dec;17(1). PMC13319216, F2

a MSCs transfer functional mitochondria to damaged neurons via tunneling nanotubes, thereby enhancing cellular energy metabolism, reducing apoptosis, and indirectly attenuating immune-inflammatory responses. b MSCs regulate fusion and fission proteins to promote mitochondrial fusion and suppress excessive fission, maintaining mitochondrial network integrity and consequently reducing inflammation triggered by mitochondrial fragmentation. c MSCs secrete antioxidant enzymes and activate the Nrf2/ARE pathway, leading to decreased ROS production, reduced oxidative stress, inhibition of NLRP3 inflammasome activation, and diminished release of pro-inflammatory cytokines. d MSCs improve mitochondrial metabolism and promote microglial polarization toward an anti-inflammatory phenotype, thereby enhancing tissue healing capacity and suppressing neuroinflammation. e MSCs reduce the release of mtROS and mtDNA, enhance mitophagy, and block NLRP3 inflammasome assembly, resulting in decreased secretion of inflammatory factors such as IL-1β and IL-18, and alleviation of inflammatory injury. f MSCs enhance OXPHOS and suppress glycolysis, leading to reduced differentiation of Th1/Th17 cells and inhibition of pro-inflammatory cytokine release, thereby mitigating adaptive immune damage

Automatic matches of the figure's words to Homo sapiens gene names (unchecked): GABPA, NFE2L2, NLRP3, NELFCD, IL1A, IL1B, IL18, IL17A, TNF, IL22
